S-methyl-5-thio-α-D-ribose 1-phosphate degradation II

4 reactions in ModelSEED biochemistry, ordered through shared intermediates.

1. 5-Methylthio-5-deoxy-D-ribose-1-phosphate ketol-isomerase (rxn03057): methylthioribose-1-phosphate <=> methylthioribulose-1-phosphate. EC 5.3.1.23; dG'0 -0.8 +/- 0.6 kcal/mol (eQuilibrator)
2. unnamed reaction (rxn40719): methylthioribulose-1-phosphate <=> 1-(methylsulfanyl)xylulose 5-phosphate. EC 5.3.3.-; dG'0 -0.0 +/- 0.0 kcal/mol (eQuilibrator)
3. unnamed reaction (rxn47044): Donor-H2 + 1-(methylsulfanyl)xylulose 5-phosphate <=> MTTL + 1-deoxy-D-xylulose5-phosphate + Acceptor
4. O-acetyl-L-homoserine:methanethiol 3-amino-3-carboxypropyltransferase (rxn00453): MTTL + O-Acetyl-L-homoserine => Acetate + L-Methionine + H+. EC 2.5.1.49, 4.2.99.10

Classes: S-methyl-5-thio-α-D-ribose 1-phosphate degradation; L-methionine Salvage; L-methionine Biosynthesis; Nucleoside and Nucleotide Degradation; Proteinogenic Amino Acid Biosynthesis; Amino Acid Biosynthesis; Degradation/Utilization/Assimilation